XBP1s in Transcriptional Regulation of Target Genes
Roles of XBP1s in Transcriptional Regulation of Target Genes. Sung-Min Park, et al. Biomedicines. 2021 Jul;9(7):791. PMC8301375, F1

Signaling pathways of UPR. Signaling pathways of UPR are mediated by three ER-resident proteins: IRE1, PERK, and ATF6. In the absence of ER stress, BiP binds to the ER luminal domain of the sensor proteins and inhibits their activation. However, ER stress induces the dissociation of BiP from the sensors, which activates UPR transducers. (A) IRE1 pathway: IRE1 has serine/threonine kinase and RNase domains in the cytoplasmic region. Upon ER stress, IRE1 is activated via oligomerization and autophosphorylation, leading to increased RNase activity. Activated IRE1 recognizes the stem-loop structure of Xbp1 mRNA and induces unconventional splicing by cleaving 26 intronic nucleotides. The spliced Xbp1 mRNA is translated by frameshift into an active transcription factor, XBP1s. Then, XBP1s upregulates the expression of UPR target genes, including ER chaperones, ERAD components, and lipid biosynthetic enzymes. Furthermore, IRE1 recognizes various mRNAs besides Xbp1 mRNA as substrates under ER stress and induces the degradation of these mRNAs, a process known as regulated IRE-dependent decay (RIDD). RIDD is a mechanism that resolves ER stress by degrading mRNAs encoding ER-targeted proteins, thereby reducing protein loads into ER. (B) PERK pathway: PERK has a serine/threonine kinase domain in its cytoplasmic region. ER stress induces PERK activation via oligomerization and autophosphorylation in the kinase domain. Activated PERK then phosphorylates the serine 51 residue of eIF2α, resulting in alleviation of ER stress by attenuating translation. By contrast, phosphorylated eIF2α selectively promotes the translation of ATF4, which activates the transcription of CHOP and GADD34. After ER stress resolution, GADD34 interacts with PP1 to induce eIF2α dephosphorylation, restoring protein translation. However, if ER stress is not resolved, CHOP induces apoptosis. (C) ATF6 pathway: ATF6 has an N-terminal b-ZIP domain in the cytoplasmic region. ER stress induces ATF6 translocation from ER to the Golgi apparatus, where ATF6 is cleaved by S1P and S2P. This proteolytic cleavage produces the N-terminal region of ATF6, referred to as ATF6(N). ATF6(N) functions as an active transcription factor and upregulates target genes encoding ER chaperones, ERAD components, and XBP1. IRE1, inositol-requiring enzyme 1; PERK, protein kinase R-like ER kinase; ATF6, activating transcription factor 6; RNase, endoribonuclease; XBP1, X-box binding protein 1; ERAD, ER-associated protein degradation; eIF2α, eukaryotic translation initiation factor 2α; ATF4, activating transcription factor 4; CHOP, C/EBP homologous protein; GADD34, growth arrest and DNA damage-inducible protein 34; PP1, protein phosphatase 1; S1P, site-1 protease.

Candidate Homo sapiens genes, from OCR of the figure and alias matching: XBP1, ELF2, ATF4, EIF2A, ATF6
